Subunit: CS
Organism: Homo sapiens

Complexes listed under this subunit:
CS-MAP3K7IP1-MAP3K7IP2 complex: CS, TAB1, TAB2 [CORUM, Compleat; PMID 14743216]
CS x2 [PDB; PDB:8zvm, PDB:8zvu, PDB:5uzr, PDB:5uzp, PDB:8zvl, PDB:8zw1, PDB:8zvr, PDB:8zvv]